MNXR187426: reaction in the MetaNetX namespace

Reaction: PigG-L-proline + diphosphate + AMP = L-proline + ATP + ACP
Not balanced or not checked.
Compounds:
- PigG-L-proline (MNXM1091376; seedM:cpd36266), C19H34N4O9PS*2, charge 1, SMILES [*][NH2+][C@@H](COP(=O)([O-])OCC(C)(C)[C@@H](O)C(=O)NCCC(=O)NCCSC(=O)[C@@H]1CCC[NH2+]1)C([*])=O
- diphosphate (MNXM11; chebi:33019), HO7P2, charge -3, SMILES [H]OP(=O)([O-])OP(=O)([O-])[O-]
- AMP (MNXM728294; chebi:456215), C10H12N5O7P, charge -2, SMILES NC1=NC=NC2=C1N=CN2[C@@H]1O[C@H](COP(=O)([O-])[O-])[C@@H](O)[C@H]1O
- L-proline (MNXM114; chebi:60039), C5H9NO2, charge 0, SMILES O=C([O-])[C@@H]1CCC[NH2+]1
- ATP (MNXM3; chebi:30616), C10H12N5O13P3, charge -4, SMILES NC1=NC=NC2=C1N=CN2[C@@H]1O[C@H](COP(=O)([O-])OP(=O)([O-])OP(=O)([O-])[O-])[C@@H](O)[C@H]1O
- ACP (MNXM740696; seedM:cpd11493)

The same reaction in each source database:
- ModelSEED rxn47414: ATP + L-Proline + ACP = PPi + AMP + PigG-L-proline
